L-gulono-1,4-lactone (Homo sapiens): relations recorded in Recon X
The pairs below are inferred automatically from reactions and complexes. Any citations are for those, not for the pair itself.

L-gulono-1,4-lactone is produced from D-glucurono-6,3-lactone; L-gulonate [PMID 9296457].
L-gulono-1,4-lactone is used to produce D-glucurono-6,3-lactone; L-gulonate [PMID 9296457].